Curated model of A. baumannii AYE (BioModels MODEL2406250010): genome-scale metabolic model of Acinetobacter baumannii AYE
This is the curated model of A. baumanniiAYE published by Leonidou et al., 2023.

The model has 891 reactions, 916 metabolites and 0 genes. Metabolites by compartment: cell 916.

Subsystems (reactions, genes):
- Reactions with no subsystem: 883, 0
- Exchange and demand reactions: 8, 0